MPS3 (SGD:S000003556)
Organism: Saccharomyces cerevisiae S288C
Type: Gene Ontology causal activity model

Annotated activities:
- MPS3 acts in nuclear migration involved in conjugation with cellular fusion [mutant phenotype: PMID 12493774]
- MPS3 acts in spindle pole body duplication [mutant phenotype: PMID 12486115]
- MPS3 acts in telomere tethering at nuclear periphery [mutant phenotype: PMID 22593213]
- MPS3 acts in establishment of mitotic sister chromatid cohesion [mutant phenotype: PMID 22593213]
- MPS3 acts in karyogamy [mutant phenotype: PMID 16923827]
- MPS3 acts in subtelomeric heterochromatin formation [mutant phenotype: PMID 22593213]
- MPS3 acts in mitotic sister chromatid cohesion [mutant phenotype: PMID 15355977]
- MPS3 has no recorded molecular function [no data found: GO_REF:0000015]
- MPS3 acts in homologous chromosome pairing at meiosis [genetic interaction: PMID 17495028]
- MPS3 acts in meiotic telomere clustering [genetic interaction: PMID 17495028]
Other statements:
- MPS3 (located in chromosome, telomeric region) [direct assay: PMID 17495028]
- MPS3 (located in half bridge of spindle pole body) [direct assay: PMID 12486115]
- MPS3 (located in membrane) [direct assay: PMID 12493774]
- MPS3 (located in nuclear envelope) [direct assay: PMID 17495028]
- MPS3 (located in nuclear periphery) [direct assay: PMID 18039933]
- MPS3 (located in spindle pole body) [direct assay: PMID 16923827]